H2AB3 (Homo sapiens): relations recorded in Comparative Toxicogenomics Database

H2AB3 is affected by 5-aza-2'-deoxycytidine [PMID 21095227]; Licochalcone B [PMID 33647349]; rotenone [PMID 29955902]; valproic acid [PMID 29154799].